MNXR173371: Sucrose:2,1-beta-D-fructan 1-beta-D-fructosyltransferase

Reaction: sucrose = alpha-D-glucose
Not balanced or not checked.
Compounds:
- sucrose (MNXM1104180; chebi:17992), C12H22O11, charge 0, SMILES OC[C@H]1O[C@@](CO)(O[C@H]2O[C@H](CO)[C@@H](O)[C@H](O)[C@H]2O)[C@@H](O)[C@@H]1O
- alpha-D-glucose (MNXM1105027; chebi:17925), C6H12O6, charge 0, SMILES OC[C@H]1O[C@H](O)[C@H](O)[C@@H](O)[C@@H]1O
EC numbers: 2.4.1.9 (inulosucrase)

The same reaction in each source database:
- ModelSEED rxn15453 (Sucrose:2,1-beta-D-fructan 1-beta-D-fructosyltransferase; R04194): Sucrose = alpha-D-Glucose
